Automatic matches of the figure's words to Homo sapiens gene names (unchecked): ATM, ATR, CDK4, CDK6, CDK2, CDKN3

Caption: Stress-induced senescence. Both external and internal stresses can induce DNA damage and the activation of p16INK4A and/or p15INK4B. DNA damage can activate p53 ataxia telangiectasia mutated (ATM) and ATM and RAD3-related (ATR) pathway. Activated p53 induces p21 Cip1 expression. Expression of p21Cip1 can also be regulated by p53-independent mechanisms. The Cyclin dependent kinases activate Rb but are inhibited by p15INK4B/ p16INK4A and p21Cip1 which leads to cell cycle arrest and senescence. The senescent cells express senescence-associated secretory phenotype (SASP). The SASP factors may induce senescence in neighboring cells in a paracrine fashion. ATM: Ataxia telangiectasia mutated; SASP: Senescence-associated secretory phenotype.
Paper: Hepatic senescence, the good and the bad. Nazmul Huda, et al. World J Gastroenterol. 2019 Sep 14;25(34):5069-5081. PMC6747293, F1
Pathway figure: Stress-induced senescence
